Ether lipid metabolism in Geobacillus icigianus
Subsystem of Kulyashov2020 - Genome-Scale Metabolic Model for Geobacillus icigianus (BioModels BIOMD0000001091), a genome-scale metabolic model of Geobacillus icigianus. It holds 2 reactions and 2 genes.
The model assigns no subsystems; reactions are grouped by the KEGG pathway of their KEGG reaction, so a group may be only a fragment of its pathway.

- CMP + Plasmenylethanolamine + 2 H+ <-> CDPethanolamine + 1-Alkenyl-2-acylglycerol in the cytosol. rxn07261 (EC 2.7.8.1), encoded by KFX31679.1 and EP10_14620.
- 1-Alkyl-2-acylglycerol + CDPethanolamine <-> CMP + 1-Alkyl-2-acylglycerophosphoethanolamine + 2 H+ in the cytosol. CDPethanolamine:1-alkyl-2-acylglycerol ethanolaminephosphotransferase (EC 2.7.8.1), encoded by KFX31679.1 and EP10_14620.